# hsa-miR-340-3p

Organism: Homo sapiens
Source: miRTarBase
Content: experimentally tested microRNA to target interactions; genes are those of the organism named

Repressed targets with strong evidence (6):
- BMI1 (BMI1 proto-oncogene, polycomb ring finger): Luciferase reporter assay, Western blotting, Immunoprecipitaion (IP), Immunohistochemistry (IHC), RNA-seq, qRT-PCR, In situ hybridization, Flow cytometry; PMID 32005118
- FKBP5 (FKBP prolyl isomerase 5): Luciferase reporter assay, Western blotting, qRT-PCR (site UUUGUAUUUUUAGUAGAGACGGC); PMID 36769373
- ELK1 (ETS transcription factor ELK1): Luciferase reporter assay, Western blotting, qRT-PCR, Immunohistochemistry (IHC), RNA pull down assay (site GUAUUUUUAGUA---GAGACGGC); PMID 34455918
- WIF1 (Wnt inhibitory factor 1): Luciferase reporter assay, Western blotting, qRT-PCR; PMID 34113129
- CASC19 (cancer susceptibility 19): Luciferase reporter assay, Western blotting, qRT-PCR (site TTTGTATTTTTAGGAGAGACGGAGAGACGGG); PMID 36769373
- EZH2 (enhancer of zeste 2 polycomb repressive complex 2 subunit): Luciferase reporter assay, qRT-PCR, Western blot (site guacuguaagaauaauuuauag, guacuguaagaauaaccugaag); PMID 26656176

Weak evidence from CLASH, PMID 23622248 (11):
- BPGM (bisphosphoglycerate mutase)
- EEF1A1 (eukaryotic translation elongation factor 1 alpha 1)
- EIF3L (eukaryotic translation initiation factor 3 subunit L)
- EP400 (E1A binding protein p400)
- GGCT (gamma-glutamylcyclotransferase)
- HYPK (huntingtin interacting protein K)
- KRT15 (keratin 15)
- MGST2 (microsomal glutathione S-transferase 2)
- MRPL12 (mitochondrial ribosomal protein L12)
- PPP2CA (protein phosphatase 2 catalytic subunit alpha)
- YWHAZ (tyrosine 3-monooxygenase/tryptophan 5-monooxygenase activation protein zeta)

Weak evidence from HITS-CLIP, PMID 19536157 (5):
- FKRP (fukutin related protein)
- GARIN1A (golgi associated RAB2 interactor 1A)
- RHOH (ras homolog family member H)
- EXOSC6 (exosome component 6)
- NSG1 (neuronal vesicle trafficking associated 1)

Weak evidence from HITS-CLIP, PMID 23313552 (32):
KLHL27, SAMD15, TOR1AIP2, SPRING1, ANAPC16, PTPRF, MYPN, IFNLR1, NT5DC3, MRO, GNS, TRIM45, SCIMP, TVP23C, STOM, DCTN3, GPR157, TAL1, GLP2R, KCNJ15, BCAS4, NUP205, PURB, FOSL2, RNF24,
UBE2V2, LRTOMT, PM20D2, ZNF845, TBXA2R, ZC3HAV1L, FAM241A

Weak evidence from HITS-CLIP, PMID 23706177 (1):
CPM

Weak evidence from HITS-CLIP, PMID 23824327 (22):
- TRIM72 (tripartite motif containing 72)
- PLPP3 (phospholipid phosphatase 3)
- LYRM7 (LYR motif containing 7)
- ADCYAP1R1 (ADCYAP receptor type I)
- ISG20L2 (interferon stimulated exonuclease gene 20 like 2)
- TLN1 (talin 1)
- ATP5F1A (ATP synthase F1 subunit alpha)
- LRRD1 (leucine rich repeats and death domain containing 1)
- ZBTB8B (zinc finger and BTB domain containing 8B)
- GBP4 (guanylate binding protein 4)
- ABCF3 (ATP binding cassette subfamily F member 3)
- LRRC27 (leucine rich repeat containing 27)
- GATC (glutamyl-tRNA amidotransferase subunit C)
- NUP42 (nucleoporin 42)
- ABHD2 (abhydrolase domain containing 2, acylglycerol lipase)
- L2HGDH (L-2-hydroxyglutarate dehydrogenase)
- CENPBD1P (CENPB DNA-binding domain containing 1, pseudogene)
- PAK4 (p21 (RAC1) activated kinase 4)
- CDK9 (cyclin dependent kinase 9)
- POFUT2 (protein O-fucosyltransferase 2)
- AFG2A (AAA ATPase AFG2A)
- TNFRSF13C (TNF receptor superfamily member 13C)

Weak evidence from HITS-CLIP, PMID 24906430 (1):
TANGO2

Weak evidence from HITS-CLIP, PMID 27418678 (1):
- RASSF9 (Ras association domain family member 9)

Weak evidence from PAR-CLIP, PMID 21572407 (11):
TSLIG1 C18orf32 CSE1L FYCO1 PEX26 CEP104 PLEKHB2 SH3RF2 SYNJ2BP QTRT2 RPL32

Weak evidence from PAR-CLIP, PMID 22012620 (2):
- ZNF878 (zinc finger protein 878)
- H3C6 (H3 clustered histone 6)

Weak evidence from PAR-CLIP, PMID 22100165 (1):
- CCND2 (cyclin D2)

Weak evidence from PAR-CLIP, PMID 23446348 (1):
- CNTN4 (contactin 4)

Weak evidence from PAR-CLIP, PMID 23592263 (1):
AGBL5

Weak evidence from PAR-CLIP, PMID 26701625 (4):
- FOXK1 (forkhead box K1)
- MON2 (MON2 regulator of endosome-to-Golgi trafficking)
- AGTRAP (angiotensin II receptor associated protein)
- PSMG4 (proteasome assembly chaperone 4)

Weak evidence from PAR-CLIP, PMID 27292025 (38):
- CC2D1B (coiled-coil and C2 domain containing 1B)
- PON1 (paraoxonase 1)
- RAP1A (RAP1A, member of RAS oncogene family)
- WT1 (WT1 transcription factor)
- GRK4 (G protein-coupled receptor kinase 4)
- ARL5C (ARF like GTPase 5C)
- AIG1 (androgen induced 1)
- FBXL3 (F-box and leucine rich repeat protein 3)
- LUZP2 (leucine zipper protein 2)
- DSC3 (desmocollin 3)
- CNNM3 (cyclin and CBS domain divalent metal cation transport mediator 3)
- FUS (FUS DNA/RNA binding protein)
- HACD2 (3-hydroxyacyl-CoA dehydratase 2)
- GRWD1 (glutamate rich WD repeat containing 1)
- SPC24 (SPC24 component of NDC80 kinetochore complex)
- SLC27A1 (solute carrier family 27 member 1)
- HSD17B12 (hydroxysteroid 17-beta dehydrogenase 12)
- GNL3L (G protein nucleolar 3 like)
- RAB5B (RAB5B, member RAS oncogene family)
- ZNF442 (zinc finger protein 442)
- ZKSCAN7 (zinc finger with KRAB and SCAN domains 7)
- OCIAD2 (OCIA domain containing 2)
- IER5 (immediate early response 5)
- PPFIBP1 (PPFIB scaffold protein 1)
- ZNF699 (zinc finger protein 699)
- PDK3 (pyruvate dehydrogenase kinase 3)
- PGAP1 (post-GPI attachment to proteins inositol deacylase 1)
- MED29 (mediator complex subunit 29)
- PARVB (parvin beta)
- NUDCD2 (NudC domain containing 2)
- PTGIS (prostaglandin I2 synthase)
- SP140L (SP140 like nuclear body protein)
- FAM117B (family with sequence similarity 117 member B)
- NCKIPSD (NCK interacting protein with SH3 domain)
- SFXN1 (sideroflexin 1)
- PCCB (propionyl-CoA carboxylase subunit beta)
- CGNL1 (cingulin like 1)
- NLRC3 (NLR family CARD domain containing 3)
